# hydroxycinnamoyl-CoA reductase
EC 1.3.1.117
Class: Oxidoreductases > Acting on the CH-CH group of donors > With NAD+ or NADP+ as acceptor
Systematic name: dihydro-4-coumaroyl-CoA:NADP+ 2,3-oxidoreductase
Also called: MdHCDBR; hydroxycinnamoyl-CoA double bond reductase

[Reaction]
(1) dihydro-4-coumaroyl-CoA + NADP+ = trans-4-coumaroyl-CoA + NADPH + H+
(2) dihydroferuloyl-CoA + NADP+ = trans-feruloyl-CoA + NADPH + H+

[Reactions in KEGG]
Dihydro-4-coumaroyl-CoA + NADP+ <=> p-Coumaroyl-CoA + NADPH + H+ (R12112)
Dihydroferuloyl-CoA + NADP+ <=> Feruloyl-CoA + NADPH + H+ (R12113)

[Substrates]
dihydro-4-coumaroyl-CoA; NADP+; dihydroferuloyl-CoA

[Products]
trans-4-coumaroyl-CoA; NADPH; H+; trans-feruloyl-CoA

[Pathways]
Flavonoid biosynthesis (map00941)
Biosynthesis of secondary metabolites (map01110)

[Comment]
Isolated from Malus X domestica (apple). Involved in dihydrochalcone biosynthesis.

[History]
EC 1.3.1.117 created 2018

[References]
Ibdah M et al. Identification and cloning of an NADPH-dependent hydroxycinnamoyl-CoA double bond reductase involved in dihydrochalcone formation in Malusxdomestica Borkh. Phytochemistry 107:24-31 (2014) PMID:25152451
